DUOX1
Organism: Homo sapiens

Complexes listed under this subunit:
DUOX1-DUOXA1 dual oxidase complex: DUOXA1 x2, DUOX1 x2 [ComplexPortal, PDB; PMID 18688235, 32929281, 25761904, 14755292, 33420071; PDB:7d3f, PDB:7d3e, PDB:7D3F, PDB:7D3E]